Reaction: 12-epi-hapalindole U (MNXM1100602) = 3-geranyl-3-[(Z)-2-isocyanoethenyl]-1H-indole (MNXM1108578)
Mass and charge balanced.
Compounds:
- 12-epi-hapalindole U (MNXM1100602; seedM:cpd33202), C21H25N2, charge 1, SMILES C#[N+][C@@H]1[C@@H]2C3=CNC4=CC=CC(=C43)C(C)(C)[C@H]2CC[C@@]1(C)C=C
- 3-geranyl-3-[(Z)-2-isocyanoethenyl]-1H-indole (MNXM1108578; seedM:cpd35844), C21H25N2, charge 1, SMILES C#[N+]/C=C\C1(C/C=C(\C)CCC=C(C)C)C=NC2=CC=CC=C21

The same reaction in each source database:
- ModelSEED: 3-geranyl-3-[(Z)-2-isocyanoethenyl]-1H-indole = 12-epi-hapalindole U

Names: 12-epi-hapalindole U synthase
EC numbers: 5.5.1.32 (12-epi-hapalindole U synthase)
Source identifiers: ModelSEED rxn40687
MetaNetX MNXR183616
